Gluconeogenesis in Lactococcus lactis subsp. cremoris (strain MG1363)

Class: Carbohydrate biosynthesis

Member: Fructose-1,6-bisphosphatase class 3, gene fbp (llmg_0264), UniProt A2RHX9, EC 3.1.3.11
  beta-D-fructose 1,6-bisphosphate + H2O = beta-D-fructose 6-phosphate + phosphate [RHEA:11064]
  Cofactors: Mn(2+)
  Evidence for the pathway: by sequence model
Member: Glucose-6-phosphate isomerase, gene pgi (llmg_2448), UniProt A2RNW8, EC 5.3.1.9
  alpha-D-glucose 6-phosphate = beta-D-fructose 6-phosphate [RHEA:11816]
  Location: Cytoplasm
  Evidence for the pathway: by sequence model
Member: Triosephosphate isomerase, gene tpiA (llmg_1424), UniProt A2RL40, EC 5.3.1.1
  D-glyceraldehyde 3-phosphate = dihydroxyacetone phosphate [RHEA:18585]
  Location: Cytoplasm
  Evidence for the pathway: by sequence model
